Signal Transduction during Metabolic and Inflammatory Reprogramming in Pulmonary Vascular Remodeling
Signal Transduction during Metabolic and Inflammatory Reprogramming in Pulmonary Vascular Remodeling. Marta T. Gomes, et al. Int J Mol Sci. 2022 Mar;23(5):2410. PMC8910500, F1

Metabolic signaling pathways promoting pulmonary hypertension. During the development of pulmonary hypertension, vascular cells release growth factors, which activate the hypoxia-inducible factors (HIF). HIF triggers signaling pathways that have a direct proliferative effect in both endothelial and smooth muscle cells. HIF can also modulate metabolic pathways such as glycolysis, pentose phosphate pathway, randle cycle, glutaminolysis and tricarboxylic acid cycle, which activate several downstream pathways. (EGFR, epidermal growth factor receptor; FGF2, fibroblast growth factor 2; PDGF, platelet-derived growth factor; GLUT, glucose transporter; HIF, hypoxia-inducible factors; ROS, reactive oxygen species).

Possible Homo sapiens genes, matched automatically to the figure's text: EGFR, FGF2, PDK1, PDK3, G6PD
